Text mining of the figure suggests these Homo sapiens genes: MECOM, PLA2G4C, FGF2, GRB2, FGR, FGF9, PRKACB

Caption: The DAVID online tool was used to download the pathway and show the position of the DEGs in the pathway using the pathway ID of hsa04010. Input genes are in red. And the final effect of the pathway is represented in gray.
Paper: Prediction of novel target genes and pathways involved in irinotecan-resistant colorectal cancer. Precious Takondwa Makondi, et al. PLoS One. 2017;12(7):e0180616. PMC5531462, Fig 4
Pathway figure: Prediction of novel target genes and pathways involved in irinotecan-resistant colorectal cancer
